malonate decarboxylase beta subunit
KEGG ortholog K13932
Symbol: mdcD
EC: 4.1.1.87

Genes in model organisms:
* Pseudomonas aeruginosa PAO1: mdcD
